5-chlorocarbonyl-4-hydroxy-penta-2,4-dienoate + H2O = maleylacetate + chloride + 2 H(+)
Rhea reaction RHEA:56628

Left side:
- 5-chlorocarbonyl-4-hydroxy-penta-2,4-dienoate: CHEBI:140625; formula C6H4ClO4, charge -1; SMILES O=C([O-])C=CC(O)=CC(=O)Cl
- H2O [water]: CHEBI:15377; formula H2O, charge 0; SMILES O
Right side:
- maleylacetate: CHEBI:16468; formula C6H4O5, charge -2; SMILES O=C([O-])/C=C\C(=O)CC(=O)[O-]
- chloride: CHEBI:17996; formula Cl, charge -1; SMILES [Cl-]
- 2 x H(+) [hydron]: CHEBI:15378; formula H, charge 1; SMILES [H+]
Reaction SMILES (left to right): O=C([O-])C=CC(O)=CC(=O)Cl.[H]O[H]>>O=C([O-])/C=C\C(=O)CC(=O)[O-].[Cl-].[H+].[H+]
Status: approved, chemically balanced.
Cross-references: MetaCyc RXN-10077
Comment: This reaction can occur spontaneously.

Literature: PMID:10542173, PMID:15659662
